Compound: Medrysone
KEGG compound C14643
Also called: 11beta-Hydroxy-6alpha-methylpregn-4-ene-3,20-dione

Properties
* Formula: C22H32O3
* Exact mass: 344.2351
* Mol weight: 344.49

Comment
* Same as: D02289

Cross-references
* CAS: 2668-66-8
* PubChem: 17395643
* NIKKAJI: J7.644I
